Variation in secondary metabolite production potential in the Fusarium incarnatum-equiseti species complex revealed by comparative analysis of 13 genomes
Variation in secondary metabolite production potential in the Fusarium incarnatum-equiseti species complex revealed by comparative analysis of 13 genomes. Alessandra Villani, et al. BMC Genomics. 2019;20:314. PMC6480918, F4

a. Organization of homologs of the endocrocin biosynthetic gene cluster in Aspergillus species, FIESC 28 and Pestalotiopsis fici. Blue arrows represent homologous genes present in at least two fungi. Direction of arrows indicate direction of transcription. Abbreviations for gene/protein functions are as follows: AO, anthrone oxidase; TE, metallo-β-lactamase type thioesterase (MβL-TE); PKS, polyketide synthase; TF, = transcription factor, UN, gene of unknown function. The numbers in blue arrows indicate homologs. Black arrows indicate genes that are considered part of the biosynthetic cluster in the respective fungi but that were not present in FIESC 28. b. Proposed biosynthetic pathway for endocrocin anthrone in FIESC 28 and for endocrocin in the other fungi
